Candidate Mus musculus genes, from OCR of the figure and alias matching: Dbh, da, oh, Comt

Caption: The MA metabolic pathways in the brain. (a) The synthetic and degradation pathways of phenethylamine (PEA), tyramine, dopamine (DA), and noradrenaline (NA). (b) The metabolic pathway of serotonin (5-HT). AADC aromatic l-amino acid decarboxylase, ALDH alcohol dehydroxylase, COMT catechol O-methyltransferase, DBH dopamine β-dehydroxylase, DOPAC 3,4-dihydroxyphenylacetic acid, DOPGAL 3,4-dihydroxyphenylglycolaldehyde, 5-HIAA 5-hydroxyindole acetic acid, HVA homovanillic acid, 3-MT 3-methoxytyramine, TH tyrosine hydroxylase, TPH tryptophan hydroxylase, VMA vanillylmandelic acid.
Paper: Phenethylamine is a substrate of monoamine oxidase B in the paraventricular thalamic nucleus. Youhei Obata, et al. Sci Rep. 2022;12:17. PMC8742005, F1
Pathway figure: Phenethylamine is a substrate of monoamine oxidase B in the paraventricular thalamic nucleus
